Isoliquiritigenin (cpd05556) in ModelSEED biochemistry

formula C15H12O4, charge 0, mass 256.0; SMILES O=C(/C=C/c1ccc(O)cc1)c1ccc(O)cc1O; InChIKey DXDRHHKMWQZJHT-FPYGCLRLSA-N

Synonyms: 42'4'-trihydroxychalcone; 5-hydroxy-2-[(2E)-3-(4-hydroxyphenyl)prop-2-enoyl]phenolate; 6'-deoxychalcone

KEGG C08650; MetaCyc CPD-3041; ChEBI 77948

Formed in:
- NADPH + 4 H+ + 3 Malonyl-CoA + 4-Coumaroyl-CoA => H2O + NADP + 4 CoA + 3 CO2 + Isoliquiritigenin (rxn07219, EC 1.3.1.-, 2.3.1.170)
- NADPH + 3 Malonyl-CoA + 4-Coumaroyl-CoA => NADP + 4 CoA + 3 CO2 + Isoliquiritigenin (rxn30817)
- 21 NADPH + 80 H+ + 31 Malonyl-CoA + 27 4-Coumaroyl-CoA <=> 21 H2O + 21 NADP + 58 CoA + 21 CO2 + 21 Isoliquiritigenin (rxn31514)
- Isoliquiritigenin [inside] <=> Isoliquiritigenin [outside] (rxn32935)
- NADPH + 4 H+ + 3 Malonyl-CoA + 4-coumaroyl-CoA => H2O + NADP + 4 CoA + 3 CO2 + Isoliquiritigenin (rxn48626)
Consumed in:
- Isoliquiritigenin => Liquiritigenin (rxn04411, EC 5.5.1.6)
- Isoliquiritigenin => 4-Coumaroyl-CoA (rxn04422, EC 1.3.1.-, 2.3.1.74)
- S-Adenosyl-L-methionine + Isoliquiritigenin <=> S-Adenosyl-homocysteine + H+ + 2'-O-Methylisoliquiritigenin (rxn05009, EC 2.1.1.154)
- 4 CoA + 3 CO2 + Isoliquiritigenin => NADPH + H+ + 3 Malonyl-CoA + 4-Coumaroyl-CoA (rxn05020, EC 2.3.1.170)
- Isoliquiritigenin => Butein (rxn07784)
- 2 H2O2 + Isoliquiritigenin => 2 H2O + H+ + phenoxy radical VI (rxn21388, EC 1.11.2.-)
- NADPH + O2 + H+ + Isoliquiritigenin => H2O + NADP + Butein (rxn24561, EC 1.14.13.-)
- Isoliquiritigenin + UDP-GLUCOSE => UDP + H+ + isoliquiritigenin 4'-glucoside (rxn24564, EC 2.4.1.-)
- UDP-glucose + Isoliquiritigenin => UDP + H+ + isoliquiritigenin 4'-glucoside (rxn37344, EC 2.4.1.-)
- O2 + Isoliquiritigenin + Reduced flavin <=> H2O + H+ + Butein + Flavin (rxn42979)